Citric Acid Cycle 1434561204 (PW000970)

Organism: Saccharomyces cerevisiae S288C
Source: YMDB

Reactions of these enzymes among the pathway's metabolites
1. Pyruvic acid + Coenzyme A + NAD => Acetyl-CoA + Carbon dioxide + NADH; enzyme: Glutathione reductase (GLR1), Pyruvate dehydrogenase E1 component subunit beta, mitochondrial (PDB1), Pyruvate dehydrogenase complex protein X component, mitochondrial (PDX1)
2. (S)-Malic acid <=> Fumaric acid + water; enzyme: Fumarate hydratase, mitochondrial (FUM1)
3. Fumaric acid + FADH2 => FAD + Succinic acid; enzyme: Fumarate reductase (FRD1)
4. Fumaric acid + water <=> (S)-malate(2-); enzyme: Fumarate hydratase, mitochondrial (FUM1)
5. Adenosine triphosphate + Pyruvic acid + Hydrogen carbonate => ADP + phosphate + Oxalacetic acid; enzyme: Acetyl-CoA carboxylase (FAS3)
6. Acetyl-CoA + Water + Oxalacetic acid => Citric acid + Coenzyme A; enzyme: Citrate synthase 3 (CIT3)
7. Adenosine triphosphate + Pyruvic acid + Hydrogen carbonate => Adenosine diphosphate + Phosphate + Oxalacetic acid; enzyme: Acetyl-CoA carboxylase (FAS3)
8. Isocitric acid + NAD => Oxoglutaric acid + Carbon dioxide + NADH + hydron; enzyme: Homoisocitrate dehydrogenase, mitochondrial (LYS12)
9. Oxoglutaric acid + NAD + Coenzyme A => Succinyl-CoA + NADH + hydron + Carbon dioxide; enzyme: Glutathione reductase (GLR1)
10. Succinyl-CoA + phosphate + Guanosine diphosphate <=> Succinic acid + Coenzyme A + GTP; enzyme: Succinyl-CoA ligase [ADP-forming] subunit beta, mitochondrial (LSC2)

Proteins
Succinyl-CoA ligase [ADP-forming] subunit alpha, mitochondrial (LSC1, YOR142W, P53598); Citrate synthase 3 (CIT3, YPR001W, P43635); Succinyl-CoA ligase [ADP-forming] subunit beta, mitochondrial (LSC2, YGR244C, P53312); Glutathione reductase (GLR1, YPL091W, P41921); Fumarate reductase (FRD1, YEL047C, P32614); Succinate dehydrogenase [ubiquinone] iron-sulfur subunit, mitochondrial (SDH2, YLL041C, P21801); Fumarate hydratase, mitochondrial (FUM1, YPL262W, P08417); 3-isopropylmalate dehydratase (LEU1, YGL009C, P07264); Acetyl-CoA carboxylase (FAS3, YNR016C, Q00955); Homoisocitrate dehydrogenase, mitochondrial (LYS12, YIL094C, P40495); Pyruvate dehydrogenase E1 component subunit beta, mitochondrial (PDB1, YBR221C, P32473); Pyruvate dehydrogenase complex protein X component, mitochondrial (PDX1, YGR193C, P16451); Mitochondrial pyruvate carrier 1 (MPC1, YGL080W, P53157)

Metabolites
Isocitric acid; Coenzyme A; Citric acid; Fumaric acid; Adenosine triphosphate; NAD; NADH; Oxoglutaric acid; Pyruvic acid; Oxalacetic acid; Guanosine diphosphate; (S)-Malic acid; Biotin; FAD; Acetyl-CoA; Succinic acid; Thiamine pyrophosphate; Succinyl-CoA; GTP; FADH2; cis-aconitic acid; lipoamide; hydron; water; ubiquinol; phosphate; Carbon dioxide; ADP; (S)-malate(2-); thiamine(1+) diphosphate(1-); Magnesium; Manganese; Hydrogen carbonate; Coenzyme Q10; QH(2); 4Fe-4S